Ortholog: amyloid beta A4 precursor protein-binding family B member 1
KEGG ortholog K04529
Symbol: APBB1, FE65

Pathways:
* Alzheimer disease (map05010)

Functional classification:
* KEGG Orthology (KO) > Brite Hierarchies > Protein families: genetic information processing > Membrane trafficking
* Membrane trafficking > Endocytosis > Clathrin-mediated endocytosis > LDLR adaptor proteins

Genes in model organisms:
* Homo sapiens (human): APBB1
* Mus musculus (house mouse): Apbb1
* Rattus norvegicus (rat): Apbb1
* Danio rerio (zebrafish): apbb1

Cross-references:
* GO: 0001540

References:
* Bressler SL et al. cDNA cloning and chromosome mapping of the human Fe65 gene: interaction of the conserved cytoplasmic domains of the human beta-amyloid precursor protein and its homologues with the mouse Fe65 protein. Hum Mol Genet 5:1589-98 (1996) PMID:8894693
